Reaction: (R)-allantoin = (S)-allantoin
Mass and charge balanced.
Compounds:
- (R)-allantoin (MNXM1092555; chebi:15677), C4H6N4O3, charge 0, SMILES NC(=O)N[C@@H]1NC(=O)NC1=O
- (S)-allantoin (MNXM91795; chebi:15678), C4H6N4O3, charge 0, SMILES NC(=O)N[C@H]1NC(=O)NC1=O

The same reaction in each source database:
- KEGG: (S)-Allantoin <=> (R)(-)-Allantoin
- MetaCyc: (S)-(+)-allantoin <=> (R)-(-)-allantoin
- Rhea: (S)-allantoin = (R)-allantoin
- ModelSEED: (S)(+)-Allantoin = (R)-Allantoin

Names: allantoin racemase
EC numbers: 5.1.99.3 (allantoin racemase)
Source identifiers: KEGG R03925, MetaCyc ALLANTOIN-RACEMASE-RXN, Rhea 10804, ModelSEED rxn39434
MetaNetX MNXR108531
